Caption: Model of the signal pathways by which brassinosteroids (BRs) crosstalk with other SMCs in the growth, development, and stress response of plants. In terms of interaction with nitric oxide (NO), BRs induce NO generation through nitrate reductase (NR) and NO synthase (NOS) pathways. As the main synthesis pathway, NITRATE REDUCTASE1 (NIA1) is responsible for BR-induced NO through the NR pathway. The crosstalk between BRs and NO regulates the antioxidant system, the photosynthesis system, osmotic adjustment, and the ion channel. Additionally, BRs are involved in the biosynthesis of ethylene through S-adenosyl-L-methionine (SAM) and 1-aminocyclopropane-1-carboxylic acid (ACC) and enhance the activity of key enzymes ACC oxidases (ACO) and ACC synthases (ACS) in the synthesis pathway to promote ethylene production. The crosstalk between BRs and ethylene is involved in the antioxidant system and the photosynthesis system and upregulates the expression of disease-related genes. In terms of hydrogen peroxide (H2O2), BR signaling through BRASSINOSTEROID INSENSITIVE 1 (BRI1) triggers the production of H2O2 in the NADPH-dependent pathway, and H2O2 regulates the BR activity downstream of BRASSINOSTEROID-INSENSITIVE 2 (BIN2). The crosstalk between BRs and H2O2 regulates the antioxidant system, the photosynthesis system, and osmotic adjustment. Furthermore, ethylene modulates BR-mediated stomatal closure via inducing H2O2. Hydrogen sulfide (H2S) further functions as the downstream of H2O2. Meanwhile, BRs downregulate the sphingolipid long-chain base (LCB) total content and the expression levels of sphingolipid-related genes {the serine palmitoyltransferase I (OeSPT); sphingosine kinase (OeSPHK); glucosylceramidase (OeGlcCerase)}.
Paper: Brassinosteroids in Plants: Crosstalk with Small-Molecule Compounds. Dongliang Hu, et al. Biomolecules. 2021 Dec;11(12):1800. PMC8698649, F2
Pathway figure: Brassinosteroids in Plants: Crosstalk with Small-Molecule Compounds
